MNXR178819: TRANS-RXNAVI-26455.ce

Reaction: Groups (MNXM526108) [side 1] = Groups (MNXM526108) [side 2]
Mass and charge balanced. Transport between compartments.

The same reaction in each source database:
- ModelSEED rxn29497 (TRANS-RXNAVI-26455.ce): Groups [outside] = Groups [inside]
